7,10-diketo-pre-bikaverin (cpd31524) in ModelSEED biochemistry

formula C18H8O7, charge -2, mass 336.257; SMILES Cc1cc([O-])cc2oc3cc4c(c(O)c3c(=O)c12)C(=O)[CH-]C(=O)C4=O; InChIKey ULUOQLIKGXPBNT-UHFFFAOYSA-M

MetaCyc CPD-18213

Formed in:
- NAD-P-OR-NOP + 7-hydroxy-pre-bikaverin <=> 2 H+ + NADH-P-OR-NOP + 7,10-diketo-pre-bikaverin (rxn44354)
Consumed in:
- NADPH + O2 + H+ + 7,10-diketo-pre-bikaverin => H2O + NADP + 6-hydroxy-7,10-diketo-pre-bikaverin (rxn45670)